Pathway figure: Illustration of the deformation-induced ATP release pathway, highlighting the importance of glucose metabolism via the pentose phosphate pathway
Paper: Personalized Metabolic Assessment of Erythrocytes using Microfluidic Delivery to an Array of Luminescent Wells. Nicole V. Tolan, et al. Anal Chem. ;81(8):3102-3108. PMC4436681, Figure 1

Caption: Illustration of the deformation-induced ATP release pathway, highlighting the importance of glucose metabolism via the pentose phosphate pathway. Activation of the G-protein (Gs) coupled receptor (GPCR) by mechanical deformation leads to the conversion of ATP to cyclic adenosine monophosphate (cAMP) by adenylyl cyclase (AC), which results in phosphorylation of the cystic fibrosis transmembrane regulator (CFTR) by protein kinase A (PKA), upon which, stimulates ATP release from the cell. Here, the pentose phosphate pathway includes the conversion of glucose to glucose 6-phosphate (G6P) via hexokinase (HK), leading to the production of NADPH as glucose 6-phosphate dehydrogenase (G6PD) produces 6-phosphogluconolactone (6GP). NADPH is essential in the production of the antioxidant glutathione (GSH) from its disulfide form (GS-SG) by way of glutathione reductase (GSHR). GSH protects spectrin from oxidation and maintains the deformability of the cellular membrane, which is necessary for mechanical deformation-induced ATP release.
